Secondary metabolite biosynthesis in Aspergillus brasiliensis (strain CBS 101740 / IMI 381727 / IBT 21946)

Class: Secondary metabolite biosynthesis

Member: Non-reducing polyketide synthase albA, gene albA, UniProt A0A1L9UCG2, EC 2.3.1.-
  6 malonyl-CoA + acetyl-CoA + 6 H(+) => naphtopyrone YWA1 + 6 CO2 + 7 CoA + H2O [RHEA:62652] PMID:31067027
  Function: Non-reducing polyketide synthase involved in the biosynthesis of bifonsecin B, a dimeric gamma-naphthopyrone (PubMed:31067027). The first step in the biosynthesis of bifonsecin B is the production of gamma-naphthopyrone precursor YWA1 by the non-reducing polyketide synthase albA, via condensation of one acetyl-CoA starter unit with 6 malonyl-CoA units (PubMed:31067027). YWA1 is then methylated by bfoE at position C-6 to yield foncesin which is further methylated at position C-8 by bfoD to produce fonsecin B (Probable). A key enzyme in the biosynthetic pathway is the cytochrome P450 monooxygenase bfoB which catalyzes the oxidative dimerization of fonsecin B to bifonsecin B (PubMed:31067027). Bfob also catalyzes the oxidative dimerization of rubrofusarin B into nigerone (PubMed:31067027). The stereoselectivity of bfoB is influenced by the two natural monomeric substrates; homodimerization of fonsecin B yields a stereochemically pure biaryl, M-foncerine B, while rubrofusarin B yields a mixture of enantiomers M- and P-nigerone (PubMed:31067027).
  Evidence for the pathway: curator inference (PMID:31067027)
Member: Cytochrome P450 monooxygenase bfoB, gene bfoB, UniProt A0A1L9URA0, EC 1.-.-.-
  2 fonsecin B + NADPH + O2 + H(+) => bifonsecin B + NADP(+) + 2 H2O [RHEA:62784] PMID:31067027
  2 rubrofusarin B + NADPH + O2 + 3 H(+) => nigerone + NADP(+) + 2 H2O [RHEA:62792] PMID:31067027
  Cofactors: heme
  Function: Cytochrome P450 monooxygenase; part of the gene cluster that mediates the biosynthesis of bifonsecin B, a dimeric gamma-naphthopyrone (PubMed:31067027). The first step in the biosynthesis of bifonsecin B is the production of gamma-naphthopyrone precursor YWA1 by the non-reducing polyketide synthase albA, via condensation of one acetyl-CoA starter unit with 6 malonyl-CoA units (PubMed:31067027). YWA1 is then methylated by bfoE at position C-6 to yield foncesin which is further methylated at position C-8 by bfoD to produce fonsecin B (Probable). A key enzyme in the biosynthetic pathway is the cytochrome P450 monooxygenase bfoB which catalyzes the oxidative dimerization of fonsecin B to bifonsecin B (PubMed:31067027). Bfob also catalyzes the oxidative dimerization of rubrofusarin B into nigerone (PubMed:31067027). The stereoselectivity of bfoB is influenced by the two natural monomeric substrates; homodimerization of fonsecin B yields a stereochemically pure biaryl, M-foncerine B, while rubrofusarin B yields a mixture of enantiomers M- and P-nigerone (PubMed:31067027).
  Evidence for the pathway: experimental (PMID:31067027)
Member: O-methyltransferase bfoD, gene bfoD, UniProt A0A1L9UR19, EC 2.1.1.-
  Function: Cytochrome P450 monooxygenase; part of the gene cluster that mediates the biosynthesis of bifonsecin B, a dimeric gamma-naphthopyrone (PubMed:31067027). The first step in the biosynthesis of bifonsecin B is the production of gamma-naphthopyrone precursor YWA1 by the non-reducing polyketide synthase albA, via condensation of one acetyl-CoA starter unit with 6 malonyl-CoA units (PubMed:31067027). YWA1 is then methylated by bfoE at position C-6 to yield foncesin which is further methylated at position C-8 by bfoD to produce fonsecin B (Probable). A key enzyme in the biosynthetic pathway is the cytochrome P450 monooxygenase bfoB which catalyzes the oxidative dimerization of fonsecin B to bifonsecin B (PubMed:31067027). Bfob also catalyzes the oxidative dimerization of rubrofusarin B into nigerone (PubMed:31067027). The stereoselectivity of bfoB is influenced by the two natural monomeric substrates; homodimerization of fonsecin B yields a stereochemically pure biaryl, M-foncerine B, while rubrofusarin B yields a mixture of enantiomers M- and P-nigerone (PubMed:31067027).
  Evidence for the pathway: curator inference (PMID:31067027)
Member: O-methyltransferase bfoE, gene bfoE, UniProt A0A1L9URE0, EC 2.1.1.-
  Function: Cytochrome P450 monooxygenase; part of the gene cluster that mediates the biosynthesis of bifonsecin B, a dimeric gamma-naphthopyrone (PubMed:31067027). The first step in the biosynthesis of bifonsecin B is the production of gamma-naphthopyrone precursor YWA1 by the non-reducing polyketide synthase albA, via condensation of one acetyl-CoA starter unit with 6 malonyl-CoA units (PubMed:31067027). YWA1 is then methylated by bfoE at position C-6 to yield foncesin which is further methylated at position C-8 by bfoD to produce fonsecin B (Probable). A key enzyme in the biosynthetic pathway is the cytochrome P450 monooxygenase bfoB which catalyzes the oxidative dimerization of fonsecin B to bifonsecin B (PubMed:31067027). Bfob also catalyzes the oxidative dimerization of rubrofusarin B into nigerone (PubMed:31067027). The stereoselectivity of bfoB is influenced by the two natural monomeric substrates; homodimerization of fonsecin B yields a stereochemically pure biaryl, M-foncerine B, while rubrofusarin B yields a mixture of enantiomers M- and P-nigerone (PubMed:31067027).
  Evidence for the pathway: curator inference (PMID:31067027)
Member: Malformin synthetase mlfA, gene mlfA, UniProt A0A1L9U7P9, EC 6.3.2.-
  Function: Nonribosomal peptide synthetase; part of the gene cluster that mediates the biosynthesis of malformins, cyclic pentapeptides with a disulfide bond between 2 consecutive cysteins, that show potential anti-tumor as well as antimalarial and antitrypanosomal properties (PubMed:30560908). The nonribosomal peptide synthetase mlfA is responsible of the formation of the cyclic pentapeptide. MlfA probably acts iteratively on one amino acid and possesses multiple amino acid specificities since it is involved in the biosynthesis of multiple malformins, including malformin C and malformin A2. Malformin C corresponds to a cyclo[D-Cys-D-Cys-Val-D-Leu-Val] pentapeptide whereas malformin A2 corresponds to a cyclo[D-Cys-D-Cys-Val-D-Leu-Ile] pentapeptide (PubMed:30560908). The malformin biosynthesis clusters in malformin-producing fungi also contain enzymes involved in the formation of the disulfide bond between the two consecutive cysteins within malformins, in addition to additional tailoring enzymes such as methyltransferases or oxidoreductases. They are also composed of up to 4 major facilitator superfamily transporters, and transcription factors probably involved in the regulation of the expression of those clusters (Probable).
  Evidence for the pathway: experimental (PMID:30560908)
